Regulon: T-box(Pro) regulon
Species: Geobacillus kaustophilus HTA426
Database: RegPrecise 3
Biological process: Amino acid metabolism
Effector: Pro-tRNA
Regulator family: RF00230
Regulog: T-box(Pro) - Bacillales
Regulator type: RNA regulatory element
Size: 3 genes in 2 operons
Method: comparative genomics reconstruction; positions are relative to the first gene's start codon

Regulated operons:
Operon proI
  Element: AACCGGCGATGAACA... at -223 (score 81.4)
  proI (GK2331): Pyrroline-5-carboxylate reductase (EC 1.5.1.2)
Operon proB-proA
  Element: GAGAACGGCACGGGA... at -304 (score 82.5)
  proB (GK2048): Glutamate 5-kinase (EC 2.7.2.11)
  proA (GK2049): Gamma-glutamyl phosphate reductase (EC 1.2.1.41)
